Cyclosporine (part 1 of 7)
Homo sapiens, Comparative Toxicogenomics Database, MeSH D016572

Cyclosporine results in decreased expression of mRNA:
- A1CF, A2M, AADAC, AAMDC, AASS, ABAT, ABCA1, ABCA2, ABCA5, ABCA8, ABCB10, ABCB4, ABCC2, ABCC3, ABCC6, ABCD2, ABCD3, ABCG5, ABCG8, ABHD14A, ABHD14B, ABHD2, ABHD6, ABI3BP, ACAA1, ACAA2, ACACA, ACACB, ACAD11, ACAD8, ACADL, ACADM, ACADSB, ACAT1, ACAT2, ACBD4, ACBD5, ACLY, ACMSD, ACO1, ACOT12, ACOT4, ACOX1, ACOX2, ACP2, ACSF2, ACSL1, ACSL5, ACSM3, ACSM5, ACSS2, ACSS3, ACTN4, ACTR3C, ACVR1C, ACY1, ACY3, ADAMTS3, ADAMTSL4, ADAT1, ADCY8, ADCY9, ADD1, ADD3, ADGRA3, ADGRL2, ADGRL3, ADH1A, ADH1B, ADH1C, ADH4, ADH6, ADI1, ADRA1A, ADRB2, ADSS1, AFDN-DT, AFM, AGBL2, AGFG2, AGL, AGMAT, AGO1, AGPAT1, AGPAT2, AGPAT3, AGT, AGTR1, AGXT, AGXT2, AHSG, AIFM1, AIG1, AJUBA, AK2, AKAP1, AKAP19, AKIP1, AKR1C4, AKR1C6P, AKR1D1, AKR7A2, AKR7A3, AKT1, ALAD, ALB, ALDH18A1, ALDH1A1, ALDH1B1, ALDH1L1, ALDH2, ALDH3A1, ALDH3A2, ALDH4A1, ALDH5A1, ALDH6A1, ALDH7A1, ALDH8A1, ALDH9A1, ALDOB, ALDOC, ALG6, ALG8, ALKBH2, ALPL, AMACR, AMBP, AMDHD1, AMIGO2, AMPH, ANAPC15, ANGPT1, ANGPTL3, ANK3, ANKRD13C-DT, ANKRD29, ANKRD30A, ANKRD39, ANKRD46, ANKS4B, ANP32A, ANPEP, ANXA10, ANXA11, ANXA9, AOC1, AOPEP, AOX1, AP1B1, AP1M1 (PMID 20106945)
- AP1M2, AP1S1, AP1S3, APBB1IP, APCS, APEH, APOA1, APOA2, APOA5, APOB, APOBEC3B, APOC1, APOC3, APOE, APOH, APOM, APPL2, AQP11, AQP3, AQP9, AR, ARG1, ARHGAP42, ARHGAP5-AS1, ARHGEF10L, ARHGEF18, ARHGEF40, ARHGEF9, ARL15, ARL5A, ARL6IP5, ARRDC2, ARSD, ARSK, ARSL, ART3, ART4, AS3MT, ASB13, ASB9, ASGR1, ASGR2, ASL, ASPA, ASPM, ASRGL1, ASS1, ATAD2, ATG10, ATL1, ATOX1, ATP1A1, ATP23, ATP2A2, ATP5F1B, ATP5F1C, ATP5F1D, ATP5IF1, ATP5MC1, ATP5MC3, ATP5ME, ATP5MF, ATP5MG, ATP5MJ, ATP5PB, ATP6V0A1, ATP6V0E2, ATP6V1A, ATP7B, ATP8B1, ATPAF1, ATXN7L1, AUH, AURKB, AUTS2, AVPI1, AZGP1, B4GAT1, BAAT, BACE1, BAG4, BAMBI, BARD1, BBOX1, BBS10, BCAT2, BCHE, BCKDHB, BCL6, BCO2, BDH1, BDH2, BEX3, BHMT, BHMT2, BICC1, BIRC5, BIVM, BKGD, BLM, BLNK, BLOC1S1, BOK, BOLA3, BPHL, BPNT1, BRCA2, BRINP1, BRINP3, BRK1, BSCL2, BTD, BTNL8, BUB1, BUB1B, C11orf52, C12orf75, C19orf12, C1GALT1C1, C1orf115, C1orf21, C1orf226, C1orf53, C1orf74, C1QL1, C1QTNF1, C1R, C1RL, C1S, C2, C2CD5, C3, C4BPA, C4BPB, C4orf33, C5, C6, C6orf136, C8A, C8B, C8G, C8orf58, CA2, CA9, CACHD1, CACNB2, CADM1, CALCRL, CALM3, CALML4 (PMID 20106945)
- CAMK2N1, CAMSAP3, CAPN1, CARD10, CARD16, CARD6, CASP1, CASP6, CASTOR3P, CAT, CAV1, CAV2, CAVIN2, CBR1, CBR4, CBX5, CBX6, CBX7, CCDC125, CCDC142, CCDC15, CCDC150, CCDC170, CCDC198, CCDC25, CCDC34, CCDC68, CCDC69, CCDC77, CCL15, CCNB1, CCNB2, CD14, CD1D, CD302, CD59, CD68, CD81, CDC20, CDC20B, CDC25B, CDC42EP4, CDC7, CDCA5, CDCA7, CDH1, CDH12, CDH2, CDHR2, CDIPT, CDK1, CDK18, CDK2, CDK5, CDKN2C, CDO1, CDT1, CEACAM1, CEBPA, CELF1, CELSR2, CEMIP2, CENPE, CENPF, CENPH, CENPI, CENPK, CENPM, CENPQ, CENPS, CENPU, CENPV, CENPW, CEP15, CEP68, CERK, CERS2, CERS4, CERT1, CES2, CFAP20, CFAP70, CFB, CFH, CFHR2, CFI, CGN, CGNL1, CHAC2, CHAF1A, CHCHD1, CHD1L, CHEK1, CHI3L1, CHML, CHN2, CHPT1, CHST13, CHST14, CHST9, CHTF18, CIAO2A, CIDEB, CIDEC, CITED2, CITED4, CKAP2, CKAP2L, CKB, CKLF, CKS2, CLCN3, CLCN5, CLDN14, CLDN3, CLEC3B, CLIC3, CLMN, CLN3, CLN5, CLRN3, CLTCL1, CLTRN, CLUH, CLYBL, CMBL, CMTM6, CNGA1, CNN3, CNNM3, CNTNAP4, COA3, COBL, COL18A1, COL2A1, COL4A1, COL4A2, COL4A5, COL6A1, COL7A1, COL9A2, COQ10A, COQ3, COQ5, COQ8A, COQ9, COTL1, COX11, COX14, COX16 (PMID 20106945)
- COX6A2, COX6B1, COX7B, CP, CPB2, CPED1, CPM, CPN2, CPPED1, CPQ, CPS1, CPT2, CRADD, CRAT, CREB3L3, CRIP2, CRLS1, CROT, CRYL1, CRYM, CRYZ, CSAD, CSE1L, CSMD3, CSRNP3, CSRP2, CSTF1, CSTF2, CTNNB1, CTNND1, CTPS1, CTPS2, CTSH, CTSO, CUX2, CXADR, CXCL10, CXCL13, CYB561A3, CYB5A, CYB5B, CYB5D2, CYB5R3, CYC1, CYFIP1, CYP19A1, CYP1A1, CYP27A1, CYP2A6, CYP2A7, CYP2B6, CYP2B7P, CYP2C18, CYP2C19, CYP2C8, CYP2C9, CYP2E1, CYP2J2, CYP2U1, CYP39A1, CYP3A4, CYP3A43, CYP3A5, CYP3A7, CYP46A1, CYP4B1, CYP4F12, CYP4F2, CYP4F22, CYP4V2, CYP4X1, CYP7A1, CYP8B1, DAAM2, DACH1, DAG1, DAO, DBF4, DBI, DBP, DBT, DCAF11, DCAF6, DCAF8, DCK, DCPH1, DCXR, DDAH1, DDC, DDT, DDX3Y, DECR1, DECR2, DEFB1, DENND11, DENND2B, DEPDC1, DEPDC1B, DEPDC7, DEPTOR, DERA, DEXI, DGAT1, DGAT2, DHCR24, DHCR7, DHFR2, DHRS1, DHRS11, DHRS12, DHRS2, DHRS3, DHTKD1, DIO1, DIRAS3, DKK1, DLC1, DLD, DLGAP5, DMD, DMGDH, DNA2, DNAAF10, DNAJC22, DNMT3B, DOK4, DPEP1, DPM3, DPP3, DPP4, DPYD, DPYS, DRAM2, DSCC1, DSEL, DSN1, DTL, DTX4, DTYMK, DUSP9, DUT, DYNLT2B, E2F8, EBP, ECH1, ECHDC2, ECHDC3, ECHS1, ECI1, ECI2 (PMID 20106945)
- ECM2, ECT2, EDN2, EED, EEF1AKMT1, EEF2K, EEIG2, EFCAB11, EGLN3, EHBP1, EHD1, EHHADH, EI24, EID2, EIF1AX, EIF4EBP2, ELL2, ELMO1, ELMOD1, ELOVL2, ELOVL6, EMILIN3, EML4, EMP2, ENC1, ENDOG, ENPEP, ENPP1, ENPP2, ENPP3, ENPP4, ENPP6, ENTPD5, EPAS1, EPHA4, EPHA5, EPHB6, EPHX1, EPHX2, EPO, EPS8L2, EPS8L3, ERBB2, ERBB3, ERG28, ERICH5, ERMP1, ERP27, ERRFI1, ESCO2, ESPL1, ESPN, ESRP2, ESRRG, ETFA, ETFB, ETFDH, ETFRF1, ETHE1, ETNK2, ETNPPL, EVA1A, EVL, EXTL2, EYA2, F10, F11, F12, F13B, F2, F2R, F2RL1, F5, F8, F9, FABP1, FABP4, FAH, FAHD2A, FAM111A, FAM111B, FAM117A, FAM117B, FAM13A, FAM13C, FAM149A, FAM162A, FAM20A, MIMS2, FAM216A, FAM43B, SACK1D, FANCG, FANCI, FANCL, FASN, FASTKD1, FASTKD3, FASTKD5, FAT1, FAXDC2, FBLN7, FBXL18, FBXO15, FBXO24, FBXO43, FBXO6, FCGRT, FDFT1, FDPS, FDX1, FDXR, FETUB, FGA, FGB, FGFR3, FGFR4, FGG, FGGY, FH, FIG4, FIGN, FIRRM, FITM2, FKBP3, FKBP5, FKBP7, FLOT2, FLRT3, FLVCR2, FMC1, FMN2, FMO2, FMO3, FMO4, FMO5, FN1, FOLH1, FOLR1, FOXA1, FOXA2, FOXA3, FOXM1, FOXO1, FOXO3, FOXRED1, FPGT, FRAT1, FRAT2, FREM2 (PMID 20106945)
- FRK, FRMD3, FSAF1, FSCN1, FSTL1, FUCA1, FUNDC1, FUOM, FXYD1, FYB2, FYN, FZD4, FZD5, G0S2, G6PC1, GABARAPL2, GABRE, GALK1, GALM, GALNT1, GALNT11, GALT, GAMT, GAS2, GAS2L1, GAS2L3, GASK1B, GATD3, GATM, GBA3, GBP1, GBP2, GC, GCDH, GCH1, GCHFR, GCKR, GDA, GEMIN6, GET1, GFOD1, GFOD2, GFRA1, GGCX, GGH, GHR, GIMAP2, GINS1, GINS2, GINS3, GINS4, GIPC2, GJB1, GJB2, GLCE, GLDC, GLIPR2, GLMP, GLRX5, GLS2, GLTPD2, GLUD1, GLUD2, GLUL, GLYAT, GLYATL1, GLYCTK, GM2A, GMNN, GMPR, GNAI1, GNAL, GNMT, GNPTAB, GOLT1A, GON7, GPAA1, GPAM, GPC6, GPD1, GPD2, GPER1, GPHN, GPI, GPM6B, GPN3, GPNMB, GPR137, GPR160, GPR88, GPRASP3, GPSM2, GPT, GPX2, GPX3, GRAMD1C, GRAMD2B, GRB14, GRB7, GREB1L, GRHPR, GRINA, GRK5, GRTP1, GSDMB, GSN, GSTA1, GSTA4, GSTCD, GSTK1, GSTM4, GSTO1, GSTT1, GSTZ1, GTF2H5, GUCY1A1, GYG2, GYS1, GYS2, H2AX, H2AZ2, H2BC5, H2BC7, H4C3, H6PD, HAAO, HABP2, HACD1, HACD2, HACD3, HACL1, HADH, HADHA, HAGH, HAL, HAO1, HAO2, HAPLN4, HAUS1, HAUS4, HCFC1R1, HCP5, HDAC1, HDGF, HDHD3, HELLS, HELQ, HEPACAM, HERC6, HEXIM1 (PMID 20106945)
- HEXIM2, HGD, HHAT, HHEX, HIBADH, HIBCH, HIGD1A, HJV, HLA-DMA, HLA-DRA, HLA-DRB1, HLF, HLTF, HMG20A, HMGCL, HMGCR, HMGCS1, HMGCS2, HMGN3, HMGN5, HMMR, HNF4A, HNMT, HNRNPF, HNRNPH3, HOGA1, HOMER2, HOXA3, HOXC6, HOXD1, HPCAL1, HPD, HPGD, HPN, HPR, HPX, HRCT1, HRG, HSD11B1, HSD17B10, HSD17B11, HSD17B2, HSD17B3, HSD17B4, HSD17B6, HSD3B7, HSDL2, HSPA2, HTR2C, HYAL1, ICAM3, ICMT, ID1, ID2, IDH2, IDI1, IDNK, IDUA, IFI30, IFI6, IFIT1, IFIT2, IFITM2, IFT25, IFT70A, IFT70B, IGF1, IGFBP2, IGSF1, IGSF10, IGSF8, IL11RA, IL13RA1, IL17RB, IL17RC, IL1R2, IL22RA1, IL32, IL6R, IMMP1L, IMP3, IMPA2, INHBC, INO80C, INPP5A, INSIG1, INSR, INTS2, KLHL27, IQGAP2, IRF2, IRF6, IRS1, IRX3, ISG15, ISL1, ISM2, ISOC1, ITGA10, ITGA7, ITIH1, ITIH2, ITIH4, ITPK1, ITPR2, ITSN1, IVD, IYD, JAKMIP2, JPT1, JUP, KANK1, KANK2, KANK4, KANSL1L, KAT14, KAT2B, KBTBD3, KBTBD4, KBTBD7, KCNB1, KCNJ16, KCNJ8, KCNK5, KCNMB4, KCTD3, KDR, KHK, KIAA0040, KIF11, KIF14, KIF15, KIF18A, KIF20A, KIF20B, KIF22, KIF23, KIF2C, KIF4A, KIFC2, KISS1R, KLC4, KLF12, KLF9, KLHDC3, KLHDC7A, KLHDC8B, KLHDC9, KLHL23, KLHL26 (PMID 20106945)
- KLHL4, KLKB1, KNG1, KNTC1, KRT19, KRT222, KYAT1, L2HGDH, LACTB2, LAMA3, LAMB1, LANCL1, LAPTM4B, LAPTM5, LARS2, LBH, LBP, LCN12, LCN15, LDB2, LDHD, LDLRAD4, LEAP2, LEO1, LGALS2, LGALS3BP, LGALS4, LGR4, LHPP, LIFR, LIG1, LIMA1, LINC00261, LINC00526, LIPC, LIPG, LLGL2, LMBRD1, LMO7, LONP2, LOX, LPAR6, LPCAT3, LPGAT1, LPIN1, LPIN2, LRBA, LRFN3, LRFN5, LRG1, LRP1, LRP2, LRP5, LRP6, LRRC14, LRRC31, LRRC40, LRRC45, LRRC75B, LRRCC1, LSM5, LSS, LUM, LY6E, LYPLA2P1, LYRM7, MACROD2, MAD2L1, MAF, MAGEA11, MAGED1, MAMLD1, MAN1C1, MANEA, MANEAL, MAOA, MAOB, MAP2K3, MAP2K6, MAP3K1, MAP3K11, MAP3K13, MAP3K7CL, MAPDA, MAPRE2, MAPT, MARCHF2, MARCKSL1, MASP1, MAST3, MASTL, MAT1A, MATN2, MBL2, MBNL1, MBNL3, MCCC2, MCF2, MCM2, MCM3, MCM5, MCM6, MCM7, MCM8, MCRIP2, MDH1, MED11, MED24, MEIS1, MEIS2, MELK, MEST, METRN, MFNG, MFSD2A, MGME1, MGMT, MGP, MGST2, MIA2, MID1, MID1IP1, MIEN1, MINDY1, MIR1915HG, MIS18A, MITF, MIXL1, MLF2, MLIP, MLLT3, MLXIPL, MLYCD, MMAB, MMACHC, MME, MMP7, MMUT, MNS1, MOB3B, MOCS1, MOGAT1, MOGAT3, MOSPD3, MOV10, MPC2, MPDZ, MPND, MPPE1, MPZL2 (PMID 20106945)
- MR1, MRE11, MRO, MRPL16, MRPL34, MRPL35, MRPL40, MRPL41, MRPL44, MSH2, MSH3, MSMO1, MSRB1, MSRB2, MT1G, MTARC1, MTARC2, MTCH2, MTCP1, MTERF1, MTERF2, MTFR1L, MTFR2, MTHFD1, MTHFS, MTM1, MTMR10, MTMR4, MTRES1, MTSS1, MTTP, MTURN, MTUS1, MUC15, MUCL1, MVD, MVK, MVP, MXI1, MYBL1, MYCBP, MYD88, MYH10, MYLK, MYO1B, NAA11, NAA38, NAA60, NAA80, NAAA, NAALAD2, NABP2, NAGA, NAP1L3, NAP1L5, NAPEPLD, NAPRT, NAT1, NAT2, NAT8, NAXE, NCALD, NCAPD2, NCAPG, NCAPG2, NCKIPSD, NCOA3, NCOA4, NDC1, NDC80, NDN, NDNF, NDRG2, NDRG3, NDUFA10, NDUFA2, NDUFA3, NDUFA5, NDUFA8, NDUFB1, NDUFB10, NDUFB3, NDUFB7, NDUFC2, NDUFS2, NDUFS3, NDUFS7, NDUFV1, NEB, NEDD9, NEK2, NEK6, NET1, NFIA, NFIB, NFIC, NFKBIZ, NFS1, NFYB, NGEF, NHERF1, NHLRC3, NICN1, NID1, NIPAL3, NIPSNAP1, NLGN1, NLRC5, NLRX1, NME3, NME4, NMT2, NMU, NNT, NOL3, NOTUM, NPL, NPR1, NPR3, NPY1R, NPY6RP, NR0B2, NR1H3, NR1H4, NR1I2, NR1I3, NR2F1, NR2F2, NR2F6, NR3C2, NR5A2, NRBP2, NREP, NRG2, NRTN, NSDHL, NSF, NSUN6, NT5DC1, NTHL1, NUAK1, NUBPL, NUDT1, NUDT12, NUDT13, NUDT15, NUDT16, NUDT16L1, NUDT16L2P, NUDT19 (PMID 20106945)
- NUDT6, NUDT7, NUDT9, NUF2, NUP107, NUSAP1, OAF, OAS3, OAZ2, OCEL1, OCIAD2, ODAM, OGDHL, OIP5, OLFML3, OMA1, ONECUT1, ONECUT2, OPLAH, OPN3, ORAI3, ORM2, OSBPL11, OSBPL1A, OSGEPL1, OTC, P3H2, P4HA1, PABPC4L, PAFAH1B3, PAFAH2, PAGE4, PAH, PALM2AKAP2, PALMD, PANK1, PANK3, PAOX, PAQR6, PAQR8, PAQR9, PARP9, PARPBP, PASK, PBK, PBLD, PBX1, PBX3, PBXIP1, PC, PCBP4, PCCA, PCCB, PCDH20, PCDH7, PCDH9, PCDHB11, PCDHB14, PCDHB16, PCDHB2, PCDHB4, PCDHB5, PCDHB7, PCDHB8, PCK1, PCLAF, PCLO, PCMTD2, PCNA, PCSK6, PCSK9, PCTP, PCYOX1, PCYOX1L, PCYT2, PDE4DIP, PDE7A, PDE8B, PDGFD, PDHB, PDK2, PDK3, PDK4, PDLIM1, PDP2, PDS5B, PDSS1, PDXP, PDZK1IP1, PEBP1, PECR, PEG10, PEPD, PER3, PEX11A, PEX11B, PEX19, PEX3, PEX7, PFKFB1, PFKFB3, PFKFB4, PFKL, PGBD3, PGBD4, PGC, PGCKA1, PGLYRP2, PGM1, PGM2, PHACTR2, PHAF1, PHB1, PHKA2, PHLDB2, PHLPP1, PHOSPHO2, PHYH, PHYHD1, PI4K2B, PIAS1, PID1, PIEZO2, PIGB, PIGF, PIGK, PIGN, PIGS, PIGV, PIK3AP1, PIK3C2B, PIK3C2G, PIK3IP1, PIK3R1, PIK3R4, PIK3R6, PIN1, PIN4, PIPOX, PITX2, PJVK, PKIA, PKLR, PKN3, PKP2, PLA2G12B, PLA2G2A, PLA2G4A, PLAAT3, PLAC8 (PMID 20106945)
- PLCL1, PLCL2, PLCXD3, PLD1, PLEKHA2, PLEKHA7, PLG, PLIN3, PLK1, PLK4, PLLP, PLPP3, PLPPR1, PLS1, PLXDC2, PLXNB1, PLXNC1, PMP22, PNKD, PNPLA3, PNPLA4, PNPO, PODXL, POFUT4, POLA1, POLA2, POLD4, POLDIP2, POLE2, POLR2E, POLR3GL, POLR3K, PON1, PON2, PON3, POP5, POR, PPA2, PPARA, PPARGC1A, PPFIBP2, PPIA, PPIF, PPM1H, PPP1R16A, PPP1R1A, PPP1R3B, PPP1R3C, PPP2R5D, PPP5C, PPP6R2, PPT1, PRADC1, PRC1, PRCP, PRDX2, PRDX3, PREP, PRICKLE2, PRIM1, PRIM2, PRKAG2, PRKAR2B, PRKX, PRLH, PRMT6, PRMT7, PRODH, PRODH2, PRORP, PROS1, PROX1, PRPS2, PRR12, PRSS23, PRUNE1, PRXL2A, PRXL2B, PSCA, PSD4, PSRC1, PSTPIP2, PTER, PTGR1, PTGR2, PTMS, PTN, PTPN11, PTPN6, PTPRF, PTPRM, PTTG1, PTTG3P, PUDP, PUS10, PWWP3A, PWWP3B, PXMP2, PXYLP1, QDPR, QPRT, RAB11FIP4, RAB15, RAB17, RAB1B, RAB26, RAB29, RAB37, RAB4A, RAB8A, RACGAP1, RAD51AP1, RAD54B, RADX, RAI2, RALGPS1, RANBP10, RAPGEF4, RAPGEF5, RARRES2, RASSF4, RASSF6, RAVER2, RBL2, RBM14, RBM47, RBMS3, RBP1, RBP4, RBP5, RCBTB2, RDH12, RDH16, RDH5, RDX, REEP1, REEP3, REEP6, RFC2, RFC3, RFC5, RFTN1, RFWD3, RFX5, RFX7, RFXANK, RGN, RGS19, RHBDL2, RHOB (PMID 20106945)
- RHOBTB1, RHOBTB3, RHPN2, RIDA, RILPL2, RIPK4, RIPOR2, RMI2, RNASEH2A, RNASEL, RNASET2, RNF123, RNF125, RNF128, RNF43, RNPC3, RNPEP, ROGDI, RORC, ROS1, RPA3, RPH3AL, RPP25L, RPS6KA3, RRM1, RTKN, RTN1, RTN4IP1, RUNDC3B, RUSC1, RWDD3, S100A2, S100A8, S100A9, S1PR1, S1PR3, SAA4, SAGE1, SALL1, SAMD1, SAMD9, SAMHD1, SAMM50, SAPCD2, SAT1, SATB1, SC5D, SCARB1, SCARNA17, SCCPDH, SCD, SCGB1D2, SCGN, SCHIP1, SCN1B, SCO1, SCP2, SCRN2, SDC1, SDC2, SDHAF3, SDHAF4, SDHB, SDHC, SDHD, SDS, SEC14L2, SEC14L4, SEC16B, SELENBP1, SELENOO, SELENOP, SELL, SEMA3A, SEMA3E, SEMA4B, SEMA4F, SEMA4G, SENP8, SEPTIN6, SERBP1, SERPINA10, SERPINA4, SERPINA5, SERPINA6, SERPINA7, SERPINB9, SERPINC1, SERPIND1, SERPINF1, SERPINF2, SERPING1, SERPINI1, SERTAD4-AS1, SESN3, SESTD1, SETD9, SETMAR, SFXN1, SFXN2, SFXN3, SFXN5, SGK1, SGK2, SGO2, SH3BGR, SH3BGRL, SH3BGRL2, SH3PXD2A, SHANK2, SHISA5, SHMT1, SHROOM3, SIAE, SIDT2, SIGIRR, SIGMAR1, SIRT4, SKA1, SKA2, SKAP2, SKIDA1, SKP2, SLC10A1, SLC11A2, SLC12A6, SLC14A1, SLC15A1, SLC16A10, SLC16A2, SLC16A4, SLC17A3, SLC17A4, SLC18B1, SLC19A3, SLC1A1, SLC20A2, SLC22A1, SLC22A17, SLC22A3, SLC22A7, SLC22A9, SLC23A1, SLC25A1, SLC25A10, SLC25A11, SLC25A15, SLC25A18, SLC25A20, SLC25A27 (PMID 20106945)
- SLC25A33, SLC25A4, SLC25A42, SLC25A44, SLC25A5, SLC26A3, SLC26A6, SLC27A2, SLC27A3, SLC27A5, SLC28A1, SLC29A3, SLC2A12, SLC2A2, SLC2A3, SLC2A4RG, SLC30A10, SLC31A2, SLC33A2, SLC35B4, SLC35D1, SLC35D2, SLC37A4, SLC38A11, SLC38A3, SLC38A4, SLC39A10, SLC40A1, SLC44A3, SLC44A5, SLC46A1, SLC46A3, SLC47A1, SLC47A2, SLC4A4, SLC5A9, SLC66A2, SLC66A3, SLC67A1-AS, SLC68A1, SLC6A1, SLC6A12, SLC6A8, SLC7A7, SLC7A9, SLC9A6, SLCO1B1, SLCO2B1, SLCO4C1, SLF1, SLPI, SMAP2, SMARCA1, SMARCD2, SMARCD3, SMC2, SMC3, SMIM3, SMIM8, SMOC1, SMPD1, SMPDL3A, SMPX, SNN, SNRNP25, SNRNP48, SORBS1, SORBS2, SORL1, SORT1, SOWAHA, SOX13, SOX4, SP5, SP8, SPAG4, SPAG5, SPARC, SPARCL1, SPATA20, SPDL1, SPIN4, SPINK13, SPON2, SPP1, SPP2, SPRYD4, SPTAN1, SPTLC3, SPTSSA, SQLE, SRD5A2, SRD5A3, SREBF1, SRI, SRSF6, SSBP3, ST3GAL5, ST3GAL6, ST6GAL1, STAP2, STARD10, STARD5, STARD8, STAU2, STBD1, STC1, STIL, STIMATE, STMN1, STRIP2, STS, STYX, SUCLG2, SUGCT, SULT1A1, SULT1A2, SULT1C2, SULT2A1, SUMF1, SUMO3, SUOX, SUSD3, SUV39H1, SVIP, SYBU, SYK, SYNJ2BP, SYT12, SYT9, SYTL4, TACC3, TACO1, TAF9B, TAT, TBC1D2B, TBC1D7, TBCC, TCAIM, TCEA3, TCEAL3, TCEAL4, TCF19, TCF4, TCFL5, TDO2, TDRD6, TENT5A, TENT5C, TET1 (PMID 20106945)
- TEX11, TEX2, TF, TFDP1, TFPI, TFRC, TGFBR2, TGFBR3, THEM6, THNSL1, THNSL2, THRSP, THYN1, TIMELESS, TIMM8A, TIMP3, TIPARP, TJP2, TK1, TKFC, TLR1, TM4SF4, TM4SF5, TM6SF2, TM7SF2, TM7SF3, TM9SF2, TMED6, TMEM106C, TMEM120A, TMEM135, TMEM141, TMEM144, TMEM14A, TMEM150A, TMEM158, TMEM170B, TMEM176A, TMEM176B, TMEM177, TMEM178A, FAABTP, TMEM192, TMEM223, TMEM254, TMEM256, TMEM259, CDC50B, TMEM37, TMEM41A, TMEM42, TMEM53, TMEM54, TMEM64, TMEM74, TMEM86B, TMEM97, TMEM98, TMOD1, TMPO, TMPRSS2, TMSB15A, TMSB15B, TMT1A, TMT1B, TMTC4, TNFAIP8, TNFRSF11B, TNFSF10, TNFSF14, TNS1, TNS2, TNS3, TOB1, TOB2, TOP2A, TOPBP1, TP53I13, TP53INP2, TPGS2, TPI1, TPMT, TPX2, TRAPPC1, TRHDE, TRIB2, TRIM15, TRIM52, TRIM6, TRIM68, TRMT1L, TRPV1, TSHZ1, TSKU, TSPAN12, TSPAN33, TSPAN6, TSPAN7, TSPAN8, TSPYL4, TST, TTC31, TTC32, TTC38, TTC39C, TTK, TTLL5, TTPA, TTR, TTYH3, TUBB1, TUBB2A, TUBD1, TUBG1, TUBG2, TUFM, TXN2, TXNDC15, TXNDC16, TXNRD2, TXNRD3, TYMS, UBA7, UBAC1, UBE2C, UBE2T, UGDH, UGT1A6, UGT2A3, UGT3A1, UGT8, ULK3, UNC5CL, UPB1, UPF3B, UPK3A, UQCRC1, UQCRQ, UROS, USB1, USP2, USP30, VAMP8, VARS2, VGLL3, VIL1, VKORC1, VNN1, VPS35L, VPS45 (PMID 20106945)
- VPS52, VRK1, VSNL1, VSTM2L, VTI1B, VTN, VWA5A, VWDE, WBP1L, WDHD1, WDR37, WDR54, WNK3, WNT5A, WWC1, XYLT2, YPEL3, ZBED10P, ZBED3, ZBTB16, ZBTB18, ZC3H3, ZC3HAV1, ZCCHC24, ZCCHC9, ZDHHC12, ZDHHC3, ZFP36L1, ZFP36L2, ZFTA, ZHX3, ZNF114, ZNF138, ZNF189, ZNF30, ZNF362, ZNF385B, ZNF395, ZNF440, ZNF444, ZNF462, ZNF467, ZNF512B, ZNF513, ZNF514, ZNF552, ZNF564, ZNF577, ZNF608, ZNF618, ZNF620, ZNF680, ZNF681, ZNF789, ZRANB3, ZWILCH, ZWINT, ZYG11B (PMID 20106945)
- A1BG, ABCB6, ABCC10, ABCD4, ABHD13, ABHD15, ABHD17B, ABLIM1, ACAP3, ACOT13, ACP6, ACTR3B, ACVR2A, ACYP2, ADAM10, ADAMTS6, ADGRD1, ADGRG6, ADH5, ADISSP, ADPRS, AEBP2, AFMID, AFP, AGBL5, AGGF1, AGPS, AHSA2P, AIF1L, AIFM3, AK3, AK4, AKAP11, AKR1B1, AKR1C3, AKT1S1, ALCAM, ALG1, ALG10, ALG14, ALPK2, AMN, AMT, AMY2B, AMZ2, ANG, ANGPTL1, ANK2, ANKEF1, ANKFY1, ANKRD10, ANKRD16, ANKRD26, ANKRD50, ANKRD54, ANKRD65, ANKRD9, ANTKMT, ANTXR1, ANXA4, ANXA6, AOC2, AOC3, AP1S2, AP2M1, AP2S1, AP5M1, API5, APMAP, APOBEC3C, APOBEC3G, APOC2, APOF, APOL1, APOOL, ARB2A, ARGLU1, ARHGAP18, ARHGAP26, ARHGAP44, ARHGEF26, ARHGEF28, ARHGEF3, ARID4A, ARID4B, ARL2, ARL4D, ARL6IP1, ARL6IP4, ARL6IP6, ARLN, ARMC9, ARPC1A, ARRB1, ARSG, ARV1, ASAH1, ASAP3, ASH2L, ASPHD1, ASPSCR1, ASTE1, ASTN2, ATAD5, ATF7IP2, ATL2, ATM, ATMIN, ATP10D, ATP11A, ATP2B1, ATP2B4, ATP5PF, ATP5PO, ATP7A, ATP8B2, ATP9A, ATPSCKMT, ATRAID, ATRX, ATXN10, ATXN7L3B, B3GLCT, B3GNT2, B4GALT5, B4GALT6, B9D1, BAX, BBS1, BBS12, BBS2, BBS9, BCAM, BCDIN3D, BCL7C, BCOR, BEND3, BEST4, BEX1, BLCAP, BMAL1, BMF, BMP4, BMPR1A, BMPR2, BNIP3L, BORCS7, BPIFB2, BPTF, BRCC3 (PMID 25562108)
- BRD3, BST2, BTF3L4, BTN3A2, C11orf58, C14orf93, C15orf40, C17orf100, C18orf54, C2orf15, C2orf68, C2orf72, DEMA1, C3orf70, C4orf46, C5orf15, C6orf120, C9orf40, CA5A, CAAP1, CABLES2, CACYBP, CALU, CARD9, CARHSP1, CASD1, CASP2, CAVIN1, CBX3, CCDC121, CCDC14, CCDC18, CCDC51, COA3, CCDC92, CCL16, CCN2, CCND3, CCNE1, CCNF, CCNG2, CCNYL1, CCR6, CD320, CD36, CD46, CD47, CD74, CD83, CDC23, CDC45, CDCA4, CDK12, CDK19, CDK2AP1, CDK4, CDK6, CDKN1B, XTBD1, CEMIP, CENPA, CENPC, CEP128, CEP162, CEP192, CEP70, CEP78, CETN2, CETN3, CFAP69, CGGBP1, CGREF1, CHAF1B, CHCHD7, CHD6, CHDH, CHKA, CHPF, CHRD, CHST12, CHST15, CHSY1, CHTF8, CIAO1, CILK1, CISD1, CLCN2, CLDN11, CLK2, CLSTN1, CLU, CMC1, CMC4, BLOC1S4, CNOT6, CNOT6L, CNOT8, CNP, CNPY2, CNPY4, COA5, COCH, COG4, COL27A1, COL4A6, COL9A3, COMMD4, COMMD9, COPS9, CORO2A, COX18, COX20, COXFA4, CPD, CPE, CPLX1, CPN1, CPNE3, CPOX, CPSF6, CPVL, CREB3L2, CREG1, CRIP1, CRNKL1, CRYBG1, CSF3R, CST3, CSTB, CSTF2T, CSTF3, CTDSP1, CTDSPL, CTNNBIP1, CTNS, CTSA, CTSK, CUL4A, CUTA, CX3CL1, CYBA, CYB561A3, CYBC1, CYCS, CYFIP2, CYGB, CYLD, CYP17A1, CYP2W1, CYP51A1 (PMID 25562108)
- CYREN, DAB2IP, DAPK1, DARS2, DBR1, DCAF7, DCAKD, DCDC2, DCLRE1A, DCLRE1B, DCTPP1, DDX17, DDX28, DDX46, DDX56, DEAF1, DEK, DENND6A, DENR, DEPP1, DET1, DFFB, DGCR2, DGLUCY, DHRS13, DHX9, DIDO1, DIS3L, DIXDC1, DLG1, DLK1, DLX6, DMAC1, DMTN, DMXL2, DNAAF2, DNAJB6, DNAJC15, DNAJC19, DNAJC30, DNASE1L3, DNMT1, DNPH1, DOCK4, DOK6, DOLK, DPCD, DPP8, DPY19L3, DPYSL2, DQX1, DUS1L, DUSP14, DUSP6, DYNC2I2, DYNLL1, DZIP1, DZIP3, EARS2, EFCAB12, EFNA1, EFNA4, EFR3A, EGLN1, EHMT2, EID1, EID2B, EIF2AK1, EIF2AK4, EIF2B1, EIF4ENIF1, ELL3, ELOVL7, ELP1, EME1, EML6, ENOSF1, ENY2, EPB41L2, EPHA1, EPHB4, EPM2A, EPM2AIP1, EPOP, ERGIC1, ERI2, ETAA1, EXO5, EXOC3L4, EXOC7, F7, FAHD1, FAIM, FAM120AOS, FAM120C, TIMCC, FAM171A1, FAM184A, ZBED8L, ZBED11, ZBED8, FAM20C, FAM217B, FAM222A, FAM229B, FAM32A, FAM3B, FAM53B, FAM8A1, FANCB, FANCD2, FARP1, FBXL12, FBXL21P, FBXO21, FBXO3, FBXO31, FBXO38, FBXO41, FBXO9, FBXW2, FCGBP, FCHSD2, FES, FGD4, FGFBP3, FGFR1, FHOD1, FILIP1L, FKBP1B, FKTN, FLVCR1, FMNL2, FMR1, FN3KRP, FNDC3B, FNIP2, FOXN3, FOXO4, FOXRED2, FRAS1, FREM1, FRMD6, FRY, FST, FTCD, FUT6, FZD1, FZD3, G6PC3 (PMID 25562108)
- GAB1, GALNT4, GANAB, GATB, GBE1, GCA, GCAT, GDAP1, GDE1, GDPD1, GDPD3, GDPD5, GEN1, GFI1, GGPS1, GJC1, GLB1, GLCCI1, GLE1, GLO1, GLT8D1, GMPR2, GNAI2, GNG4, GNPAT, GNPNAT1, GOLPH3, GPC3, GPHA2, GPRASP2, GPX7, GREB1, GRHL1, GRK3, GRN, GRSF1, GSAP, GSPT1, GSTM3, GTF3A, GTF3C2, GUCD1, GXYLT1, GXYLT2, H2AZ1, HACE1, HBS1L, HCN3, HDAC4, HDHD2, HEG1, HELZ, HES6, HEXA, HGFAC, HGSNAT, HIF1AN, HILPDA, HINT2, HIPK2, HIRA, HIRIP3, HK2, HMGA2, HMGB1, HMGB3, HNRNPA0, HNRNPA3, HNRNPC, HNRNPD, HNRNPH1, HNRNPH2, HNRNPM, HNRNPU, HOMER1, HOOK2, HOXA4, HOXA5, HPF1, HPS3, HPS6, HRAS, HS3ST5, HSBP1, HSD11B2, HSD17B12, HSPA12A, HSPE1, HYAL2, HYLS1, IARS2, ICE2, IFI35, IFIH1, IFIT3, IFIT5, IFNAR1, IFT80, IFT81, IGDCC3, IGF1R, IGF2BP3, IGF2R, IGFBP7, IGIP, IKBIP, IL10RB, IL17D, IL1R1, IL1RN, IL6ST, IL7, ING2, ING4, INSIG2, INTS3, INTS5, INTS9, IQCK, IQSEC1, IREB2, IRF2BPL, ISCA2, ISOC2, ISX, ITFG1, ITGAE, ITGAV, ITGB1BP1, ITGB2, ITGB3BP, ITIH3, ITIH5, ITM2B, ITM2C, JAGN1, JAML, JKAMP, JMJD4, JPT2, JRKL, AJUBA, KAZN, KBTBD6, KBTBD8, KCTD18, KDELR2, KDM5A, KDSR, KIAA0319L (PMID 25562108)
- KLB, KLF15, KLF3, KLHDC2, KLHL14, KLHL5, KRCC1, KRIT1, L3HYPDH, L3MBTL1, LAMA5, LAMB2, LAMTOR4, LARGE1, LATS2, LBR, LCAT, LCLAT1, LCMT2, LCOR, LDAH, LEPROT, LGR5, LIG4, LIME1, LIN54, LIPA, LMAN2L, LMBR1, LMNB2, LNP1, LNPK, LPCAT1, LPXN, LRIG1, LRMDA, LRP11, LRP4, LRRC1, LRRC20, LRRC61, LRRIQ3, LSM14A, LSM4, LSM6, LUC7L3, LY6G5B, LYZ, LZTS2, MACROH2A2, MAGEE1, MAGEF1, MAGEH1, MAGI3, MALSU1, MAML1, MAML2, MAN1A1, MAP3K8, MAP4K3, MAP4K4, MAP7D2, MARCKS, MAST4, MAT2A, MBD3, MBD5, MBLAC2, MBTD1, MBTPS2, MCCC1, MCEE, MCF2L, MCUB, MDK, SAXO6, MDP1, MED1, MED13, MED31, MED4, MED6, MEGF8, MEN1, MEP1A, MESD, METTL13, METTL25, METTL26, METTL3, METTL4, MFSD1, MFSD8, MGAT2, MGAT4A, MGST3, MICU3, MIEF2, MINPP1, MIPEP, MITD1, MLEC, MMD, MMP11, MNX1, MOAP1, MOCS2, MOCS3, MOGAT2, MOGS, MORN2, MPC1, MPDU1, MPHOSPH6, MPI, MPP7, MRFAP1L1, MRI1, MRM2, MRM3, MRNIP, MRPL11, MRPL13, MRPL17, MRPL23, MRPL28, MRPL46, MRPL49, MRPL50, MRPS34, MRPS7, MRS2, MSH6, MTAP, MTFMT, MTFP1, MTG1, MTR, MTRR, MTSS2, MVB12B, MXD3, MXD4, MXRA8, MYL5, MYL6B, MYO5B, MYO5C, MZT2B, NAA40 (PMID 25562108)
- NAALADL1, NADK2, NADSYN1, NAGLU, NAGPA, NANOS1, NARF, NARS2, NAT14, NBEA, NCAPD3, NCBP2, NCEH1, NCOA5, NDST1, NDUFA11, NDUFA7, NDUFAF8, NDUFB2, NDUFB6, NDUFB8, NDUFC1, NDUFS1, NDUFS5, NEDD4, NEDD4L, NEDD8, NEK9, NEO1, NETO2, NEU4, NEURL2, NFATC2IP, NFIX, NHP2, NHSL1, NICOL1, NIF3L1, NIPSNAP2, NMB, NMNAT1, NMRAL1, NMT1, NPEPPS, NPHP1, NPNT, NPTN, NQO2, NRIP1, NRM, NRSN2, NSL1, NSMCE3, NSMCE4A, NT5DC2, NTAN1, NTN4, NTPCR, NUDCD2, NUDT21, NUP210, NUP62, NUP62CL, NXT2, OAT, OBSL1, OGT, OLFML1, OSBPL3, OSR2, OSTF1, OXLD1, OXSM, P3H1, P3H4, PABPN1, PACSIN3, PAFAH1B1, PAGR1, PALB2, PAPOLA, PAPSS1, PAQR4, PARP1, PARP12, PAXIP1, PCBP2, PCED1A, PCF11, PCM1, PCMTD1, PCNP, PCNX3, PCOLCE2, PCSK1N, PCYT1B, PDCD2, PDCD4, PDE3B, PDE6D, PDGFRB, PDGFRL, PDIK1L, PDPK1, PDSS2, PDXDC1, PET117, PEX10, PEX12, PEX6, PFAS, PGAP3, PGBD2, PGF, PGM2L1, PGRMC1, PGRMC2, PHF10, PHF23, PHF6, PHLPP1, PHYHIPL, PIERCE1, PIF1, PIGM, PIGW, PIGX, PIGZ, PIH1D1, PIK3R2, PIP4K2B, PIP5K1A, PIP5K1B, PKD2, PKDCC, PKIG, PKP4, PLAG1, PLAGL1, PLAGL2, PLEKHB1, PLEKHJ1, PLOD1, PLPP6, PLSCR1, PLSCR4, PM20D2, PMVK, PNISR, PNRC1 (PMID 25562108)
- PNRC2, POC1A, POGLUT1, POGLUT2, POGLUT3, POLD1, POLD3, POLQ, POLR2F, POLR2L, POLR3B, POMGNT1, POU2AF1, POU2AF3, POU4F1, PPOX, PPP1R10, PPP1R3D, PPP1R9A, PPP3CB, PPT2, PRDX4, PRDX5, PRELID1, PRELID3A, PRIMA1, PRIMPOL, PRKAB2, PRKAR1A, PRLR, PROC, PROZ, PRPF38A, PRPSAP1, PRR15, PRTG, PSAT1, PSD3, PSKH1, PSMA2, PSMB10, PSMB8, PSME1, PSMG4, PSPH, PSTPIP1, PTCD3, PTCHD4, PTGFRN, PTK7, PTP4A2, PTPN18, PTPRK, PUM1, PUM2, PURA, PUS7, PYCARD, PYGL, PYM1, QNG1, QTRT1, RAB23, RAB3IP, RAB40B, RAB42, RABEPK, RABL6, RAD51, RAD51C, RALGAPA1, RANBP2, RAP2A, RAPGEF6, RAVER1, RBBP4, RBBP6, RBBP7, RBBP9, RBKS, RBM12B, RBM15B, RBM4B, RBM8A, RBMS1, RBMXL1, RC3H1, RCAN1, RCCD1, RCN2, RDH11, RECK, REEP5, RELN, RETREG3, RETSAT, REV3L, RFLNB, RFNG, RFXAP, RHBG, RMDN1, RMDN2, RMI1, RNASE4, RNASEH2C, RNF144A, RNF145, RNF149, RNF170, RNF207, RNF26, RNFT2, ROMO1, RPA1, RPGRIP1L, RPL27A, RPP14, RPRD1A, RPS27L, RPS6KA1, RPUSD2, RRAGB, RRBP1, RUVBL1, RWDD2B, S100A1, S100A4, SAC3D1, SALL2, SAP18, SAP30, SAP30L, SAPCD1, SCAI, SCLY, SCMH1, SCML1, SCN1A, SCN9A, SCO2, SCOC, SCYL3, SEC13, SEC62, SEC63, SENP6, SEPTIN10, SEPTIN11, SEPTIN2 (PMID 25562108)
- SEPTIN8, SERINC5, SERPINA3, SERPINH1, SESN1, SET, SFI1, SFPQ, SFT2D3, SGCE, SGSH, SGSM2, SH2D4A, SH3D19, SH3YL1, SHANK3, SHBG, SHFL, SHPRH, SIKE1, SIRT5, SIVA1, SKI, SKIC8, SKP1, SLC13A5, SLC16A1, SLC1A2, SLC25A12, SLC25A14, SLC25A3, SLC25A30, SLC26A11, SLC26A2, SLC2A1, SLC2A10, SLC2A6, SLC2A9, SLC30A6, SLC30A9, SLC35A1, SLC35E2A, SLC35E3, SLC38A2, SLC39A14, SLC39A4, SLC39A5, SLC43A2, SLC44A4, SLC51A, SLC51B, SLC5A3, SLC60A2, SLC6A14, SLC6A4, SLC7A5, SLCO4A1, SLF2, SMAD9, SMARCA2, SMARCE1, SMIM19, SMU1, SMYD2, SMYD3, SMYD4, SNAP23, SNAPIN, SNRPF, SNTB1, SNX10, SNX17, SNX4, SOAT1, SOAT2, SOBP, SOCS1, SOD1, SORBS3, SOX12, SOX5, SOX6, SPA17, SPAG16, SPART, SPATA18, SPG7, SPHK1, SPIRE2, SPR, SREK1IP1, SRP9, SRSF1, SRSF10, SRSF2, SRSF5, SRSF7, SRSF9, SRY, SSU72, SSX2IP, ST3GAL1, STAR, STARD13, STK38, STMP1, STOM, STX10, STXBP4, SUB1, SUDS3, SULF2, SURF1, SUSD6, SYNC, SYNE4, SYNJ2, SYNM, TACC1, TADA1, TAF11, TAFA4, TAFA5, TAPBPL, TARBP1, TARS2, TASOR, TBC1D14, TBC1D4, TBC1D8B, TBC1D9, TBCEL, TCEA2, TCEAL1, TCEAL8, TCTN1, TCTN3, TDP1, TERF1, TESC, TEX264, TEX9, TFR2, TGFBR1, TGIF2, TGOLN2, THAP11, THRB, THTPA, TIA1 (PMID 25562108)
- TIFA, TIGD1, TIGD2, TIMM21, TIMMDC1, TLCD4, TLE1, TLN2, TM2D2, TM9SF3, TMCC1, TMCO6, TMED4, TMEM106A, TMEM107, TMEM115, TMEM117, TMEM121, TMEM128, TMEM129, TMEM134, TMEM139, TMEM140, TMEM14B, TMEM165, TMEM167A, TMEM178A, TMEM181, TMEM185A, TMEM203, TMEM219, TMEM220, TMEM245, CDC50A, TMEM45A, TMEM50B, TMEM52, TMEM74B, TMEM80, TMEM87B, TMX1, TMX3, TNFAIP3, TIPE1, TNFRSF11A, TNFSF4, TNKS, TNNI3K, TNRC18, TNRC6A, TNRC6B, TOMM20, TOMM40L, TOMM5, TOMM6, TPM1, TPST2, TRA2A, TRA2B, IFT54, TRAF4, TRAM2, TRAPPC2L, TRAPPC6A, TRAPPC6B, TRIAP1, TRIM10, TRIM13, TRIM14, TRIM2, TRIM22, TRIM4, TRIM41, TRIM47, TRIM50, TRIM65, TRIM66, TRIR, TRMT10C, TRMT13, TRMT61B, TRO, TRPC1, TRUB1, TSC22D1, TSEN2, TSNAX, TSPAN14, TSPAN3, TSPAN4, TSPAN9, TTC13, TTC3, TTC8, TTI1, TTLL11, TTPAL, TUBB4B, TUBGCP5, TWF2, TWSG1, TXLNGY, TXNDC12, TXNDC17, TXNL4A, TYMSOS, TYSND1, UBE2L6, UBE2N, UBE3B, UBE4B, UBL7, UBP1, UBR7, UBTD2, UFD1, UGT2B4, UMPS, UNC119B, UNC50, UPRT, UQCC1, UQCR10, UQCR11, USP33, USP40, USP9Y, UTP20, UTRN, UXS1, VANGL1, VASN, VAX2, VDAC3, VGLL4, VMA22, VPS13A, VPS13C, VPS25, VPS36, VPS54, VSIG10, VTA1, VWCE, WASF1, WASF3, WASHC3, WBP1, WDCP, WDR82 (PMID 25562108)
- WNK4, WWC2, WWP1, WWTR1, XAF1, XPA, XPNPEP2, XXYLT1, YIF1A, YWHAB, ZBED5, ZBTB14, ZBTB44, ZBTB6, ZC2HC1C, ZC3H12D, ZC3H14, ZC3H4, ZCCHC14, ZCCHC17, ZDHHC16, ZDHHC21, ZDHHC23, ZFP41, ZFYVE21, ZFYVE26, ZHX1, ZHX2, ZIM2, ZKSCAN1, ZKSCAN2, ZKSCAN3, ZKSCAN4, ZMIZ1, ZMPSTE24, ZMYND8, ZNF101, ZNF107, ZNF117, ZNF124, ZNF174, ZNF180, ZNF217, ZNF22, ZNF223, ZNF224, ZNF248, ZNF268, ZNF275, ZNF280D, ZNF292, ZNF318, ZNF326, ZNF329, ZNF331, ZNF345, ZNF45, ZNF511, ZNF512, ZNF516, ZNF559, ZNF566, ZNF573, ZNF594, ZNF606, ZNF614, ZNF629, ZNF644, ZNF652, ZNF684, ZNF689, ZNF69, ZNF704, ZNF711, ZNF764, ZNF776, ZNF780A, ZNF792, ZNF83, ZNHIT1, ZNRF1, ZNRF3, ZRANB2, ZSCAN16, ZSCAN5A, ZSWIM5 (PMID 25562108)
- ABCA6, ABCC9, ACKR3, ACOT7, ACOX3, ACP5, ACSL6, ACTA1, ACTA2, ADAM19, ADAMTS17, ADIRF, ADM, ADTRP, AHNAK2, AKAP7, AKR1B10, ALKAL2, ALPK3, AMOT, ANGPTL4, ANKRD1, ANKRD2, ANOS1, ANXA13, ANXA3, APBB2, APLP1, ARHGAP24, ARHGAP29, ARMCX1, ARNT2, ASAP1, ATOH8, ATP1B3, ATP6V1C1, ATP6V1F, ATRN, B3GALNT1, B3GNT9, BACE2, BMP2, BMP2K, BMPER, C11orf96, C1orf198, C1QTNF1-AS1, C3orf52, C5orf46, C9, CA3, CABYR, CARNS1, CASC15, CCDC137, CCDC28B, CCDC3, CCDC9B, CCL4, CCN3, CCND2, CCR1, CCT2, CD163, CD163L1, CDC42EP3, CDH6, CDIP1, CDK5RAP2, CDKN1C, CDR2L, CDS1, CFAP221, CFHR5, CHN1, CHST3, CIART, CIMAP3, CLDN1, CLTB, CMTM3, CNN1, COL12A1, COL1A1, COL5A2, CPA4, CRACR2B, CRCT1, CREB5, CRIM1, CRP, CRY1, CRYAA, CRYAB, CSGALNACT1, CST6, CTSZ, CTTNBP2, CTTNBP2NL, CXCL1, CXCL12, CXCL2, CXCL9, CXXC5, CYP21A2, DAB2, DACT1, DBN1, DDAH2, DDR1, DIAPH3, DKK3, DMKN, DNAAF1, DNAJB2, DNAJB4, DNAJC6, DNALI1, DNM1, DOK7, DSC2, DUSP4, ECRG4, EDN1, EEF1A2, EIF5A2, ENAH, ENO2, ENPP5, EPCAM, EPSTI1, EXPH5, EXT1, FABP3, FAM110C, FAR1, FAT4, FBXL2, FBXL7, FBXO2, FGD5, FGF1, FGFR2, FGL1, FJX1, FLRT2, FMO1, FNBP1L, FNDC5, FOXC1 (PMID 27989131)
- FSTL3, FURIN, FZD6, G6PD, GAD1, GADD45B, GAL, GALNT10, GALNT18, GATA6-AS1, GJB3, GLA, GLDN, GLIS3, GLMN, GNPDA1, GPRC5C, GUCA2A, GUCA2B, GYPC, H1-2, H2AC8, H2BC10, H2BC12, H2BC6, H2BC8, H3C4, HAMP, HAS3, HECW2, HES1, HIF1A, HLX, HNF1B, HOMER3, HP, HSPA4L, HSPH1, HTRA1, ID4, IER3, IER5L, IFFO2, IFITM1, IGFBP3, IL18, IL1RAP, IL27RA, INHBE, IP6K2, IPO5P1, SNHG14, IRF8, IRS2, ITGB6, JADE1, JAZF1, JUNB, KATNAL1, KCNE5, KCTD10, KDM5B, KIF1C, KIF3C, KIF5C, KIF7, KIFBP, KL, KLF5, KLHL13, KMO, KRT20, KRT23, KRT7, KRT80, KRT86, KRTAP2-3, KRTCAP3, LACTB, LAMA4, LAMC1, LANCL2, LDHB, LDOC1, LECT2, LEPR, LGALS1, LIF, LIN7A, LINC00844, LINC00862, LIPH, LOXL4, LRIG3, LRRC37A3, LRRN2, LTA4H, LTBP1, LTBP2, LUZP1, LYPD1, MAB21L3, MACIR, MAFB, MAP7D1, MAP9, MAPK12, MCAM, MCC, MCU, MEGF6, METRNL, MEX3D, MFSD6, MGAM, MGARP, MIR1181, MIR1185-2, MIR1226, MIR1249, MIR125A, MIR18A, MIR19A, MIR221, MIR27A, MIR30A, MIR30E, MIR324, MIR3659, MIR3682, MIR3937, MIR424, MIR4257, MIR4291, MIR4462, MIR4465, MIR4655, MIR4656, MIR4734, MIR629, MIR95, MIR96, MIRLET7E, MKNK1, MMP9, MN1, MSC-AS1, MSRB3, MTCL1, MYEF2 (PMID 27989131)
